Kinetic measurements of one enzymatic reaction
Methanocaldococcus jannaschii: coenzyme gamma-F420-2:alpha-L-glutamate ligase (EC 6.3.2.32), cofF (Q58407). Source: Glutathione synthetase homologs encode alpha-L-glutamate ligases for methanogenic coenzyme F420 and tetrahydrosarcinapterin biosyntheses (PMID 12909715).
  - forward direction; recombinant; pH 8.5, 50 °C; concentration(Coenzyme gamma-F420-2) 0 to 2e-06 M, Km(Coenzyme gamma-F420-2) 1.2e-06 ± 3e-07 M, concentration(L-Glutamate) 0.01 M, concentration(ATP) 0.005 M, Vmax 1.2e-08 ± 1.667e-09 mol s^-1 g^-1

Reaction: ATP + L-Glutamate + Coenzyme gamma-F420-2 <-> ADP + Phosphate + Coenzyme alpha-F420-3 (SABIO-RK)
Pathways: Metabolic pathways; Methane metabolism; Microbial metabolism in diverse environments
KEGG Reaction: R09401
Rhea Reaction: 42335